7 reactions in ModelSEED biochemistry, ordered through shared intermediates.

1. RXN-8908.c (rxn25224): H2O2 + 3-methylsulfinyl-L-alanine => H2O + O2 + Cysteine, S-methyl-
2. unnamed reaction (rxn48510): H2O + gamma-L-glutamyl-(S)-methyl-L-cysteine <=> L-Glutamate + Cysteine, S-methyl-. dG'0 -3.5 +/- 0.7 kcal/mol (eQuilibrator)
3. unnamed reaction (rxn42150): H2O + S-Methyl GSH <=> Glycine + gamma-L-glutamyl-(S)-methyl-L-cysteine. EC 3.4.16.-; dG'0 -2.5 +/- 0.6 kcal/mol (eQuilibrator)
4. unnamed reaction (rxn43791): GSH + Methylated-methyl-acceptors <=> Demethylated-methyl-acceptors
5. unnamed reaction (rxn45266): 3-methylsulfinyl-L-alanine <=> Dehydroalanine + methanesulfenate
6. 2-Aminoacrylate aminohydrolase (rxn14245): H2O + Dehydroalanine => NH3 + Pyruvate. EC 4.3.1.17
7. unnamed reaction (rxn47730): 2 methanesulfenate => H2O + dimethyl thiosulfinate

Name of this MetaCyc pathway: methiin metabolism
Classes: Sulfur-Containing Secondary Compound Biosynthesis; Secondary Metabolite Biosynthesis